MNXR187916: reaction in the MetaNetX namespace

Reaction: 17-4-hydroxyphenylheptadecanoyl-PpsAE + diphosphate + AMP = 17-(4-hydroxyphenyl)heptadecanoate + ATP + ACP
Not balanced or not checked.
Compounds:
- 17-4-hydroxyphenylheptadecanoyl-PpsAE (MNXM1091428; seedM:cpd36737), C37H62N3O10PS*2, charge 0, SMILES [*][NH2+][C@@H](COP(=O)([O-])OCC(C)(C)[C@@H](O)C(=O)NCCC(=O)NCCSC(=O)CCCCCCCCCCCCCCCCC1=CC=C(O)C=C1)C([*])=O
- diphosphate (MNXM11; chebi:33019), HO7P2, charge -3, SMILES [H]OP(=O)([O-])OP(=O)([O-])[O-]
- AMP (MNXM728294; chebi:456215), C10H12N5O7P, charge -2, SMILES NC1=NC=NC2=C1N=CN2[C@@H]1O[C@H](COP(=O)([O-])[O-])[C@@H](O)[C@H]1O
- 17-(4-hydroxyphenyl)heptadecanoate (MNXM162731; chebi:91233), C23H37O3, charge -1, SMILES O=C([O-])CCCCCCCCCCCCCCCCC1=CC=C(O)C=C1
- ATP (MNXM3; chebi:30616), C10H12N5O13P3, charge -4, SMILES NC1=NC=NC2=C1N=CN2[C@@H]1O[C@H](COP(=O)([O-])OP(=O)([O-])OP(=O)([O-])[O-])[C@@H](O)[C@H]1O
- ACP (MNXM740696; seedM:cpd11493)

The same reaction in each source database:
- ModelSEED rxn48298: ATP + ACP + 17-(4-hydroxyphenyl)heptadecanoate = PPi + AMP + 17-4-hydroxyphenylheptadecanoyl-PpsAE
